MNXR136782: R05346

Reaction: 3 AH2 (MNXM1102421) + parathion (MNXM2552) = 3 A (MNXM35) + aminoparathion (MNXM6169) + 2 H2O (WATER)
Not balanced or not checked.
Compounds:
- AH2 (MNXM1102421; seedM:cpd11610)
- parathion (MNXM2552; chebi:27928), C10H14NO5PS, charge 0, SMILES CCOP(=S)(OCC)OC1=CC=C([N+](=O)[O-])C=C1
- A (MNXM35; chebi:13193), H4*, charge 0, SMILES [H][*]([H])([H])[H]
- aminoparathion (MNXM6169; chebi:28055), C10H16NO3PS, charge 0, SMILES CCOP(=S)(OCC)OC1=CC=C(N)C=C1
- H2O (WATER; mnx:WATER), H2O, charge 0, SMILES [H]O[H]

The same reaction in each source database:
- ModelSEED rxn12007 (R05346): DNTP + 3 AH2 = 2 H2O + Aminoparathion + 3 A
